# EMAP like
Organism: Homo sapiens
Source: HGNC, mainclass

Members (6):
EML1, EML2, EML3, EML4, EML5, EML6